A biochemical reaction

## Equation
ATP + L-Glutamate + Putrescine <=> ADP + Orthophosphate + gamma-L-Glutamylputrescine

## Compounds
* ATP (C00002, C10H16N5O13P3)
* ADP (C00008, C10H15N5O10P2)
* Orthophosphate (C00009, H3PO4)
* L-Glutamate (C00025, C5H9NO4)
* Putrescine (C00134, C4H12N2)
* gamma-L-Glutamylputrescine (C15699, C9H19N3O3)

## Substrate-product pairs
* ATP / ADP (RC00002)
* L-Glutamate / gamma-L-Glutamylputrescine (RC00090)
* Putrescine / gamma-L-Glutamylputrescine (RC00096)

## Pathways
* Arginine and proline metabolism (map00330)
* Metabolic pathways (map01100)

## Modules
* GABA biosynthesis, prokaryotes, putrescine => GABA (M00136)

Name of this reaction: glutamate putrescine ligase
KEGG reaction R07414

## Enzymes
* glutamate---putrescine ligase (EC 6.3.1.11)

## Orthologs
* gamma-glutamylputrescine synthase (puuA, K09470): E. coli puuA

## Cross-references
* RHEA: 13636
